Curated chemical-gene interactions, Comparative Toxicogenomics Database
Organism: Homo sapiens

The compound binds to protein:
- FKBP1A (PMID 17438408)

Interactions in context:
- the compound promotes the reaction [TNF protein results in increased expression of F3 protein] (PMID 19567381)
- the compound inhibits the reaction [TNF protein results in increased phosphorylation of RPS6KB1 protein] (PMID 19567381)

Compound: zotarolimus (MeSH C489443)
